UTP + CTP = cyclic CMP-UMP + 2 diphosphate
Rhea reaction RHEA:60484

Left side:
- UTP [UTP(4−)]: CHEBI:46398; formula C9H11N2O15P3, charge -4; SMILES O=c1ccn([C@@H]2O[C@H](COP(=O)([O-])OP(=O)([O-])OP(=O)([O-])[O-])[C@@H](O)[C@H]2O)c(=O)[nH]1
- CTP [CTP(4−)]: CHEBI:37563; formula C9H12N3O14P3, charge -4; SMILES Nc1ccn([C@@H]2O[C@H](COP(=O)([O-])OP(=O)([O-])OP(=O)([O-])[O-])[C@@H](O)[C@H]2O)c(=O)n1
Right side:
- cyclic CMP-UMP [3','3-cyclic CMP-UMP(2−)]: CHEBI:143811; formula C18H21N5O15P2, charge -2; SMILES Nc1ccn([C@@H]2O[C@@H]3COP(=O)([O-])O[C@H]4[C@@H](O)[C@H](n5ccc(=O)[nH]c5=O)O[C@@H]4COP(=O)([O-])O[C@H]3[C@H]2O)c(=O)n1
- 2 x diphosphate [diphosphate(3−)]: CHEBI:33019; formula HO7P2, charge -3; SMILES O=P([O-])([O-])OP(=O)([O-])O
Reaction SMILES (left to right): O=C1C=CN([C@@H]2O[C@H](COP(=O)([O-])OP(=O)([O-])OP(=O)([O-])[O-])[C@@H](O)[C@H]2O)C(=O)N1.NC1=NC(=O)N([C@@H]2O[C@H](COP(=O)([O-])OP(=O)([O-])OP(=O)([O-])[O-])[C@@H](O)[C@H]2O)C=C1>>NC1=NC(=O)N([C@@H]2O[C@@H]3COP(=O)([O-])O[C@H]4[C@@H](O)[C@H](N5C=CC(=O)NC5=O)O[C@@H]4COP(=O)([O-])O[C@H]3[C@H]2O)C=C1.O=P([O-])([O-])OP(=O)([O-])O.O=P([O-])([O-])OP(=O)([O-])O
Status: approved, chemically balanced.

Enzymes curated in Swiss-Prot (4 proteins, 4 organisms):
- Enterococcus faecalis (strain EnGen0062 / B16457): cdnE, Cyclic dipyrimidine nucleotide synthase CdnE (P0DX98; physiological direction left-to-right; experimental; PMID:37604815)
- Legionella pneumophila: cdnE02, Cyclic dipyrimidine nucleotide synthase CdnE (P0DSP3; physiological direction left-to-right; experimental; PMID:30787435)
- Yersinia aleksiciae: cdnE, Cyclic dinucleotide synthase CdnE (P0DXA5; physiological direction left-to-right; experimental; PMID:34784509)
- Cecembia lonarensis (strain CCUG 58316 / KCTC 22772 / LW9): cdnE, Cyclic dipyrimidine nucleotide synthase CdnE (K1KYT0; by similarity)

Literature: PMID:30787435
